# NtrC regulon

Organism: Leptothrix cholodnii SP-6
Source: RegPrecise 3
Regulator type: Transcription factor
Regulation mode: activator (repressor)
Size: 9 genes in 3 operons
Method: comparative genomics reconstruction; positions are relative to the first gene's start codon

Regulated operons:
Operon glnK-amtB
  Site: TGCACTGAATTGGTGCC at -193 (score 5.3)
  glnK (Lcho_3942): Nitrogen regulatory protein P-II
  amtB (Lcho_3941): Ammonium transporter
Operon glnA-ntrZ-ntrB-ntrC
  Sites: GGCCCCGAAATGGTGCG at -225 (score 4.6); CGCACCATGTTTGTGCA at -178 (score 5.1)
  glnA (Lcho_3581): Glutamine synthetase type I (EC 6.3.1.2)
  ntrZ (Lcho_3582): Conserved hypothetical signal peptide protein
  ntrB (Lcho_3583): putative nitrogen regulation protein NR(II)
  ntrC (Lcho_3584): Nitrogen regulation protein NR(I), Fis family
Operon nrtA-nrtB-nrtC
  Site: TGCACGCCCATGGTGCG at -300 (score 4.4)
  nrtA (Lcho_3843): Nitrate ABC transporter, substrate-binding component
  nrtB (Lcho_3842): Nitrate ABC transporter, permease component
  nrtC (Lcho_3841): Nitrate ABC transporter, ATP-binding component

Biological process: Nitrogen assimilation
Effector: Phosphorylated NtrB, signal histidine kinase
Regulator family: Fis
Regulator locus tag: Lcho_3584
Regulog: NtrC - Comamonadaceae
